MNXR103778: Arachidonate 12-Lipoxygenase

Reaction: H(+) (MNXM1) + (15S)-hydroperoxy-(5Z,8Z,11Z,13E)-eicosatetraenoate (MNXM730447) = 14,15-DiHETE (MNXM33360)
Mass and charge balanced.
Compounds:
- H(+) (MNXM1; mnx:PROTON), H, charge 1, SMILES [H+]
- (15S)-hydroperoxy-(5Z,8Z,11Z,13E)-eicosatetraenoate (MNXM730447; chebi:57446), C20H31O4, charge -1, SMILES CCCCC[C@@H](/C=C/C=C\C/C=C\C/C=C\CCCC(=O)[O-])OO
- 14,15-DiHETE (MNXM33360; chebi:88459), C20H32O4, charge 0, SMILES CC/C=C\CC(O)C(O)C/C=C\C/C=C\C/C=C\CCCC(=O)O

The same reaction in each source database:
- BiGG RE3036C (Arachidonate 12-Lipoxygenase): 14,15-DiHETE = 15-Hydroperoxyeicosatetraenoic acid
- BiGG RE3036N (RE3036): 14,15-DiHETE = 15-Hydroperoxyeicosatetraenoic acid
- VMH RE3036C: 15(S)-HPETE(1-) => 14,15-DiHETE
- VMH RE3036N: 15(S)-HPETE(1-) => 14,15-DiHETE
